SynGO synapse annotation of Rps24
GO-CAM causal activity model. Organism: Mus musculus.
Rationale: 18/5/2018 Pim rule: NAS_CPLX_1 rationale: Ribosomes are present in the axonal compartment (Fig.1, RL22 used as marker protein using the RiboTag mouse line; electron and fluorescence microscopy) and protein translation is shown to occur in this compartment (PMID:27321671). RS24 is a generally accepted constituent of the ribosome. No functions of RS24 are known independent from the ribosomal complex. Inference to term "ribosome (GO:0005840)" part_of "presynapse (GO:0098793)" is trivial. C_ref CC: SynGO ID #1681 ("presynaptic ribosome") P_inf CC: SynGO ID #3210 P_inf CC additional: - Distler et al.(2014), PMID:25211037, Table S1, prep:synapse Complex membership: RS24 protein is a fixed member of the 40S ribosomal subunit complex. - Shown in crystal structure (PMID:28138070, see Fig.1, name: es24) - GO annotations to "structural constituent of ribosome (GO:0003735)" (ISO and IEA). Experimental description: "In-depth protein profiling of the postsynaptic density from mouse hippocampus using data-independent acquisition proteomics."
Gene products: Rps24

Annotated activities:
1. activity of Rps24 [author statement without traceable support: PMID 25211037]
   occurs in: ribosome (part of presynapse) [PMID 25211037]